Organism: Danio rerio (Zebrafish) (Brachydanio rerio)

Member: N-fatty-acyl-amino acid synthase/hydrolase PM20D1.1, gene pm20d1.1, UniProt Q32LT9, EC 3.5.1.114, 3.5.1.14
  an N-acyl-L-amino acid + H2O <=> an L-alpha-amino acid + a carboxylate [RHEA:15565]
  an N-acyl-aromatic L-alpha-amino acid + H2O <=> an aromatic L-alpha-amino acid + a carboxylate [RHEA:54184]
  N-(5Z,8Z,11Z,14Z)-eicosatetraenoyl-glycine + H2O <=> (5Z,8Z,11Z,14Z)-eicosatetraenoate + glycine [RHEA:64108]
  N-hexadecanoyl-L-phenylalanine + H2O => hexadecanoate + L-phenylalanine [RHEA:64124]
  N-octadecanoyl-L-phenylalanine + H2O => octadecanoate + L-phenylalanine [RHEA:64128]
  N-(4Z,7Z,10Z,13Z,16Z,19Z-docosahexaenoyl)-L-phenylalanine + H2O => (4Z,7Z,10Z,13Z,16Z,19Z)-docosahexaenoate + L-phenylalanine [RHEA:64132]
  N-(9Z-octadecenoyl)-L-asparagine + H2O => L-asparagine + (9Z)-octadecenoate [RHEA:64136]
  N-(9Z-octadecenoyl)glycine + H2O => (9Z)-octadecenoate + glycine [RHEA:51316]
  N-(9Z-octadecenoyl)-L-lysine + H2O => L-lysine + (9Z)-octadecenoate [RHEA:64192]
  N-(9Z-octadecenoyl)-L-methionine + H2O => (9Z)-octadecenoate + L-methionine [RHEA:64144]
  N-(9Z-octadecenoyl)-L-serine + H2O => L-serine + (9Z)-octadecenoate [RHEA:51352]
  N-(9Z-octadecenoyl)-L-tryptophan + H2O => L-tryptophan + (9Z)-octadecenoate [RHEA:64176]
  N-(9Z-octadecenoyl)-L-tyrosine + H2O => L-tyrosine + (9Z)-octadecenoate [RHEA:64184]
  N-(9Z-octadecenoyl)-L-glutamine + H2O => L-glutamine + (9Z)-octadecenoate [RHEA:51356]
  N-(5Z,8Z,11Z,14Z-eicosatetraenoyl)-L-serine + H2O <=> (5Z,8Z,11Z,14Z)-eicosatetraenoate + L-serine [RHEA:64116]
  (5Z,8Z,11Z,14Z)-eicosatetraenoate + L-phenylalanine <=> N-(5Z,8Z,11Z,14Z-eicosatetraenoyl)-L-phenylalanine + H2O [RHEA:51312]
  N-(9Z-octadecenoyl)-L-leucine + H2O <=> L-leucine + (9Z)-octadecenoate [RHEA:51360]
  L-phenylalanine + (9Z)-octadecenoate <=> N-(9Z-octadecenoyl)-L-phenylalanine + H2O [RHEA:51300]
  Cofactors: Zn(2+)
  Regulation: Lipoproteins are powerful coactivators of PM20D1 activity in vitro and NAA biosynthesis in vivo.
  Location: Secreted
  Function: Secreted enzyme that regulates the endogenous N-fatty acyl amino acid (NAAs) tissue and circulating levels by functioning as a bidirectional NAA synthase/hydrolase. It condenses free fatty acids and free amino acids to generate NAAs and bidirectionally catalyzes the reverse hydrolysis reaction. Some of these NAAs stimulate oxidative metabolism via mitochondrial uncoupling, increasing energy expenditure in a UPC1-independent manner. Thereby, this secreted protein may indirectly regulate whole body energy expenditure. PM20D1 circulates in tight association with both low- and high-density (LDL and HDL,respectively) lipoprotein particles.
  Evidence for the pathway: by similarity
Member: N-fatty-acyl-amino acid synthase/hydrolase PM20D1.2, gene pm20d1.2, UniProt Q08BB2, EC 3.5.1.114, 3.5.1.14
  an N-acyl-L-amino acid + H2O <=> an L-alpha-amino acid + a carboxylate [RHEA:15565]
  an N-acyl-aromatic L-alpha-amino acid + H2O <=> an aromatic L-alpha-amino acid + a carboxylate [RHEA:54184]
  N-(5Z,8Z,11Z,14Z)-eicosatetraenoyl-glycine + H2O <=> (5Z,8Z,11Z,14Z)-eicosatetraenoate + glycine [RHEA:64108]
  N-hexadecanoyl-L-phenylalanine + H2O => hexadecanoate + L-phenylalanine [RHEA:64124]
  N-octadecanoyl-L-phenylalanine + H2O => octadecanoate + L-phenylalanine [RHEA:64128]
  N-(4Z,7Z,10Z,13Z,16Z,19Z-docosahexaenoyl)-L-phenylalanine + H2O => (4Z,7Z,10Z,13Z,16Z,19Z)-docosahexaenoate + L-phenylalanine [RHEA:64132]
  N-(9Z-octadecenoyl)-L-asparagine + H2O => L-asparagine + (9Z)-octadecenoate [RHEA:64136]
  N-(9Z-octadecenoyl)glycine + H2O => (9Z)-octadecenoate + glycine [RHEA:51316]
  N-(9Z-octadecenoyl)-L-lysine + H2O => L-lysine + (9Z)-octadecenoate [RHEA:64192]
  N-(9Z-octadecenoyl)-L-methionine + H2O => (9Z)-octadecenoate + L-methionine [RHEA:64144]
  N-(9Z-octadecenoyl)-L-serine + H2O => L-serine + (9Z)-octadecenoate [RHEA:51352]
  N-(9Z-octadecenoyl)-L-tryptophan + H2O => L-tryptophan + (9Z)-octadecenoate [RHEA:64176]
  N-(9Z-octadecenoyl)-L-tyrosine + H2O => L-tyrosine + (9Z)-octadecenoate [RHEA:64184]
  N-(9Z-octadecenoyl)-L-glutamine + H2O => L-glutamine + (9Z)-octadecenoate [RHEA:51356]
  N-(5Z,8Z,11Z,14Z-eicosatetraenoyl)-L-serine + H2O <=> (5Z,8Z,11Z,14Z)-eicosatetraenoate + L-serine [RHEA:64116]
  (5Z,8Z,11Z,14Z)-eicosatetraenoate + L-phenylalanine <=> N-(5Z,8Z,11Z,14Z-eicosatetraenoyl)-L-phenylalanine + H2O [RHEA:51312]
  N-(9Z-octadecenoyl)-L-leucine + H2O <=> L-leucine + (9Z)-octadecenoate [RHEA:51360]
  L-phenylalanine + (9Z)-octadecenoate <=> N-(9Z-octadecenoyl)-L-phenylalanine + H2O [RHEA:51300]
  Cofactors: Zn(2+)
  Regulation: Lipoproteins are powerful coactivators of PM20D1 activity in vitro and NAA biosynthesis in vivo.
  Location: Secreted
  Evidence for the pathway: by similarity

Pathway: fatty acid metabolism (lipid metabolism) in Danio rerio (Zebrafish) (Brachydanio rerio).
